A human disease entry

[Pathogens]
- Acetobacter cibinongensis

Name of this disease: Acetobacter infection
KEGG disease H01169
Category: Bacterial infectious disease

Acetobacter belongs to the group of acetic acid bacteria that oxidize alcohols or sugars incompletely. A. cibinongensis is one of the members that is mainly found in tropical fruits and flowers. A case of human infection with A. cibinongensis has been reported.

[Classification]
- Genome-based classification of infectious diseases > Bacterial infections > Infections caused by alpha proteobacteria

[References]
- Gouby A et al. Acetobacter cibinongensis bacteremia in human. Emerg Infect Dis 13:784-5 (2007) doi:10.3201/eid1305.060532
